ModelSEED biochemistry: compounds

Thioglucoside (cpd12019): formula C6H11O5RS, charge 0, mass 196.0; SMILES *S[C@@H]1O[C@H](CO)[C@@H](O)[C@H](O)[C@H]1O; KEGG C02085; reaction: H2O + Thioglucoside <=> Thiol + Sugar (rxn05945)
Tropine ester (cpd12020): formula C9H15NO2R, charge 1, mass 169.0; SMILES *C(=O)OC1CC2CCC(C1)[NH+]2C; synonyms O-Acyltropine; KEGG C02089; reaction: Tropine + Acyl-CoA <=> CoA + Tropine ester (rxn14268)
Xaa-ornithine (cpd12021): formula C7H13N3O3R, charge -1, mass 188.0; KEGG C02092
(5')ppPur-mRNA (cpd12022): formula C15H23O22P4R3, charge -4, mass 682.0; KEGG C02100; reaction: GTP + (5')ppPur-mRNA <=> PPi + G(5')pppR-RNA (rxn06499)
(Glucomannan)n (cpd12023): synonyms (Glucomannan)n+1
1-N-Hydromicin (cpd12025): KEGG C02109
2,4-Dioxo acid (cpd12026): formula C4HO4R2, charge -1, mass 115.0; SMILES *C(=O)C(*)C(=O)C(=O)[O-]; KEGG C02111
3,5-Dioxo acid (cpd12027): formula C5H2O4R3, charge -1, mass 129.0; SMILES *C(=O)C(*)C(=O)C(*)C(=O)[O-]; KEGG C02118
3-Acylpyruvate (cpd12028): formula C4H2O4R, charge -1, mass 115.0; SMILES *C(=O)CC(=O)C(=O)[O-]; KEGG C02119; reaction: H2O + 3-Acylpyruvate <=> Pyruvate + Carboxylic acid (rxn05856)
4-Nitroanilide (cpd12029): formula C7H5N2O3R, charge 0, mass 166.0; SMILES *C(=O)Nc1ccc([N+](=O)[O-])cc1; KEGG C02125
5'-Phospho-DNA (cpd12030): formula C15H23O16P3R3, charge -3, mass 555.0; reaction: ATP + 5'-Dephospho-DNA <=> ADP + 5'-Phospho-DNA (rxn06503)
Dehydropeptide (cpd12032): formula C5H6N2O3R2, charge 0, mass 143.0; SMILES *CC([NH3+])C(=O)N=C(*)C(=O)[O-]; KEGG C02144
Dialkyl ketone (cpd12033): formula COR2, charge 0, mass 30.0; SMILES *C(*)=O; synonyms DIALKYLKETONE-CPD; a dialkyl ketone; KEGG C02146; MetaCyc DIALKYLKETONE-CPD; reaction: Pyruvate + H+ + 2,2-Dialkylglycine <=> CO2 + L-Alanine + Dialkyl ketone (rxn06509)
Divalent metal (cpd12034): KEGG C02148
Hydroxypro-Xaa (cpd12035): formula C7H10N2O4R, charge -1, mass 187.0; KEGG C02158
Metal chelator (cpd12037): 
N-Acylmuramate (cpd12038): formula C10H15NO8R, charge -1, mass 278.0; SMILES *C(=O)N[C@@H]1[C@@H](O[C@H](C)C(=O)[O-])[C@H](O)[C@@H](CO)O[C@@H]1O; KEGG C02173
Prolyl-peptide (cpd12042): formula C7H11N2O3R, charge 0, mass 171.0; SMILES *[C@H](NC(=O)[C@@H]1CCC[NH2+]1)C(=O)[O-]; KEGG C02186
Tertiary amine (cpd12045): formula NR3, charge 0, mass 17.0; SMILES *N(*)*; synonyms a tertiary amine; tertiary amine(1+); tertiary ammonium ions; KEGG C02196; MetaCyc Tertiary-Amines; ChEBI 137982; reaction: S-Adenosyl-L-methionine + Tertiary amine <=> S-Adenosyl-homocysteine + H+ + Methylated amine (rxn53599)
beta-D-Levan (cpd12046): formula C6H10O5, charge 0, mass 164.0
beta-Endorphin (cpd12047): KEGG C02210
Aliphatic amide (cpd12049): formula CHNOR2, charge 0, mass 45.0; KEGG C02244; reaction: Aliphatic amide <=> H2O + R-CN (rxn06257)
Alkyl sulfenate (cpd12050): formula HORS, charge 0, mass 49.0; SMILES *SO; synonyms S-alkyl-SO-thioperoxol; S-alkyl-SO-thioperoxols; S-alkylsulfenic acids; alkyl sulfenates; an S-alkyl sulfenate; KEGG C02245; ChEBI 22326; reaction: S-Alkyl-L-cysteine S-oxide <=> Dehydroalanine + Alkyl sulfenate (rxn06517)
Proangiotensin (cpd12051): synonyms Angiotensinogen; KEGG C02246
Apocytochrome c (cpd12052): formula C8H12N4O4R4S2, charge 0, mass 296.0; SMILES *NC(=O)[C@H](CS)NC(*)=O.*NC(=O)[C@H](CS)NC(*)=O; synonyms apo-[cytochrome c]; KEGG C02248; BiGG apocytc; reaction: Cytochrome c <=> Heme + H+ + Apocytochrome c (rxn06171)
Artiopeptin III (cpd12053): KEGG C02251
Arylhydroxamate (cpd12054): formula H3NOR, charge 1, mass 33.0; SMILES *[NH2+]O; synonyms an N-hydroxyarylamine; KEGG C02252; ChEBI 13792; reaction: Acetyl-CoA + Arylhydroxamate <=> CoA + an N-acetoxyarylamine (rxn49338)
Cereal D-glucan (cpd12056): formula C6H10O5, charge 0, mass 164.0; synonyms D-Glucan; D-glucan; KEGG C02257
Collagen type X (cpd12057): KEGG C02259
Gelatin type IV (cpd12059): KEGG C02281
Heavy metal ion (cpd12061): KEGG C02285
Insulin dithiol (cpd12062): reaction: 2 GSH + Insulin <=> Oxidized glutathione + Insulin dithiol (rxn06256)
L-Pro-L-boroPro (cpd12063): KEGG C02292
Oligoxyloglucan (cpd12065): KEGG C02302
Peptidylglycine (cpd12066): formula C6H9N3O4R2, charge 0, mass 188.0; KEGG C02303; reaction: O2 + L-Ascorbate + H+ + Peptidylglycine <=> H2O + Dehydroascorbate + Peptidyl(2-hydroxyglycine) (rxn06524)
Polymannuronate (cpd12070): formula C6H7O6R2, charge -1, mass 194.0; synonyms (beta-D-Mannuronate)n; Poly(beta-D-mannuronate); KEGG C05144; reaction: Polymannuronate <=> Alginate (rxn39918)
Primary diamine (cpd12071): formula CH7N2, charge 1, mass 46.0; KEGG C02311
PyroGlu-His-Xaa (cpd12073): KEGG C02317
R-CHOH-CO-CH2OH (cpd12075): formula C3H5O3R, charge 0, mass 90.0; SMILES *C(=O)C(O)CO; KEGG C02319
Secondary amine (cpd12078): formula H2NR2, charge 1, mass 17.0; SMILES *[NH2+]*; synonyms a secondary amine; secondary amine(1+); KEGG C02324; ChEBI 137419; reaction: S-Adenosyl-L-methionine + Secondary amine <=> S-Adenosyl-homocysteine + H+ + a methylated secondary amine (rxn53598)
Thiogalactoside (cpd12079): formula C6H11O5RS, charge 0, mass 196.0; SMILES *S[C@@H]1O[C@H](CO)[C@H](O)[C@H](O)[C@H]1O; KEGG C02327
Vitamin A ester (cpd12080): formula C21H29O2R, charge 0, mass 314.0; SMILES *C(=O)OC/C=C(C)/C=C/C=C(C)/C=C/C1=C(C)CCCC1(C)C; KEGG C02332
beta-D-Xyloside (cpd12081): formula C5H9O5R, charge 0, mass 150.0; SMILES *O[C@@H]1OC[C@@H](O)[C@H](O)[C@H]1O; KEGG C02337
'Activated' tRNA (cpd12083): KEGG C02342; reaction: L-Cysteine + 'Activated' tRNA <=> L-Serine + tRNA containing a thionucleotide (rxn06532)
(Phosphomannan)n (cpd12084): formula C6H12O9P, charge 0, mass 260.0; synonyms (Phosphomannan)n+1
5-Oxoprolyl-tRNA (cpd12087): formula C20H28NO18P2R3, charge -2, mass 635.0; KEGG C02377
Carboxylic ester (cpd12088): formula CO2R2, charge 0, mass 46.0; reaction: H2O + Carboxylic ester <=> Carboxylic acid + Alcohol (rxn05878)
Cytochrome b-562 (cpd12089): KEGG C02396
Cytochrome b-566 (cpd12090): KEGG C02397
Cytochrome c-553 (cpd12091): KEGG C02398
Dialkylarylamine (cpd12093): formula C6H5NR2, charge 0, mass 93.0; SMILES *N(*)c1ccccc1; KEGG C02401
Fibrinopeptide B (cpd12095): KEGG C02404
Gelatin type III (cpd12097): KEGG C02408
GlcMan9(GlcNAc)2 (cpd12098): KEGG C02409
Glucosylated DNA (cpd12099): formula C21H33O18P2R3, charge -2, mass 638.0; KEGG C02410
L-Arginine ester (cpd12103): formula C6H15N4O2R, charge 2, mass 175.0; SMILES *OC(=O)[C@@H]([NH3+])CCC[NH+]=C(N)N; KEGG C02424
Long-chain ester (cpd12106): formula C2H2O2R2, charge 0, mass 74.0; SMILES *COC(*)=O; synonyms a short-chain-alcohol-long-chain fatty acid ester; KEGG C02434; MetaCyc Short-OH-Long-FA-Esters; reaction: Acyl-CoA + Long-chain alcohol <=> CoA + Long-chain ester (rxn06070)
Heparamine (cpd12108): formula C12H17NO17R2S2, charge -2, mass 515.0; SMILES *O[C@H]1O[C@H](COS(=O)(=O)[O-])[C@@H](O[C@@H]2O[C@@H](C(=O)[O-])[C@@H](O*)[C@H](O)[C@H]2OS(=O)(=O)[O-])[C@H](O)[C@H]1[NH3+]; synonyms N-Desulfoheparin; N-desulfoheparin; KEGG C02440; MetaCyc N-DESULFOHEPARIN; reaction: 3-phosphoadenylylsulfate + Heparamine <=> Adenosine 3-5-bisphosphate + Heparin (rxn06101)
O-Methylated RNA (cpd12110): formula C21H28N4O17P2R2, charge -2, mass 672.0; KEGG C02447
Phosphorhodopsin (cpd12111): KEGG C02456; reaction: ATP + Rhodopsin <=> ADP + Phosphorhodopsin (rxn06274)
Protein Cys-Cys (cpd12112): formula C7H11N3O3R2S2, charge 0, mass 251.0; SMILES *NC(=O)[C@H](CS)NC(=O)[C@H](CS)NC(*)=O; KEGG C02461
[Glu(-Cys)]n-Gly (cpd12113): formula C10H16N3O6S, charge -1, mass 305.0; synonyms (gamma-Glutamylcysteine)n-glycine; Poly(gamma-glutamylcysteine)glycine; [Glu(-Cys)](n)-Gly; KEGG C02471; reaction: GSH + [Glu(-Cys)]n-Gly <=> Glycine + [Glu(-Cys)]n+1-Gly (rxn06540)
alpha-D-Fucoside (cpd12114): formula C6H11O5R, charge 0, mass 164.0; SMILES *O[C@H]1O[C@H](C)[C@H](O)[C@H](O)[C@H]1O; KEGG C02472
Arabinan (cpd12115): formula C15H24O12R2, charge 0, mass 414.0; synonyms alpha-L-Araban; alpha-L-Arabinan; KEGG C02474, G00502; BiGG Larab; reaction: 3 H2O + Arabinan <=> 3 L-Arabinose (rxn09988)
1,2-beta-D-Glucan (cpd12119): formula C6H11O6R, charge 0, mass 180.0; KEGG C02490
1,6-beta-D-Glucan (cpd12121): formula C18H32O16, charge 0, mass 504.0; KEGG C02493; BiGG 16BDglcn; reaction: UDP-glucose <=> UDP + H+ + 1,6-beta-D-Glucan (rxn13184)
2-Iron ferredoxin (cpd12122): KEGG C02503
21-Hydroxysteroid (cpd12123): formula C21H30O4, charge 0, mass 346.0; KEGG C02506; reaction: O2 + AH2 + Steroid <=> H2O + A + 21-Hydroxysteroid (rxn06102)
5S-rRNA precursor (cpd12124): formula C15H23O16P2R3, charge -2, mass 524.0; KEGG C02521
Aliphatic alcohol (cpd12125): formula HOR, charge 0, mass 18.0; SMILES *O; KEGG C02525
Collagen type VII (cpd12126): KEGG C02531
Glycogen synthase (cpd12129): KEGG C02544
Glycosaminoglycan (cpd12130): KEGG C02545; reaction: UDP-galactose + Glycosaminoglycan <=> UDP + D-Galactosylglycosaminoglycan (rxn06544)
Glycyl amino acid (cpd12131): formula C4H7N2O3R, charge 0, mass 131.0; SMILES *[C@H](NC(=O)C[NH3+])C(=O)[O-]; synonyms a dipetide with an N-terminal glycine; a dipetide with glycine at the N-terminal; KEGG C02546; MetaCyc Dipeptides-With-Gly-At-N-Terminal
Mercurial reagent (cpd12134): KEGG C02556
N-Acyl-L-arginine (cpd12135): formula C7H13N4O3R, charge 0, mass 202.0; SMILES *C(=O)N[C@@H](CCC[NH+]=C(N)N)C(=O)[O-]; KEGG C02562
N5-Alkylglutamine (cpd12136): formula C5H8N2O3R, charge -1, mass 145.0; KEGG C02568
Polygalacturonide (cpd12137): formula C6H7O7R2, charge -1, mass 194.0; KEGG C02579
Primary monoamine (cpd12138): formula H2NR, charge 0, mass 17.0
Tripsin inhibitor (cpd12142): KEGG C02597
[Pyruvate kinase] (cpd12143): formula C4H6N2O3R2, charge 0, mass 132.0; SMILES *NC(=O)[C@H](CO)NC(*)=O; KEGG C02601; reaction: H2O + [Pyruvate kinase] phosphate <=> Phosphate + H+ + [Pyruvate kinase] (rxn06550)
alpha-D-Mannoside (cpd12144): formula C6H11O6R, charge 0, mass 180.0; SMILES *O[C@H]1O[C@H](CO)[C@@H](O)[C@H](O)[C@@H]1O; KEGG C02603
beta-L-Rhamnoside (cpd12145): formula C6H11O5R, charge 0, mass 164.0; SMILES *O[C@H]1O[C@@H](C)[C@H](O)[C@@H](O)[C@H]1O; KEGG C02605
kappa-Carrageenan (cpd12146): formula C12H16O13R3S, charge -1, mass 404.0; KEGG C02607
1,3-alpha-D-Glucan (cpd12148): formula C6H10O5R2, charge 0, mass 164.0; synonyms 1,3-alpha-Glucan; [alpha-D-Glucosyl-(1,3)]n; [alpha-D-Glucosyl-(1,3)]n+1; KEGG C02616, G10492; reaction: UDP-glucose <=> UDP + 1,3-alpha-D-Glucan (rxn15561)
2,2-Dialkylglycine (cpd12149): formula C2H3NO2R2, charge 0, mass 74.0; SMILES *C(*)([NH3+])C(=O)[O-]; synonyms CPD-50; a 2,2-dialkylglycine; KEGG C02623; MetaCyc CPD-50; reaction: Pyruvate + H+ + 2,2-Dialkylglycine <=> CO2 + L-Alanine + Dialkyl ketone (rxn06509)
5-Substituted dCMP (cpd12150): formula C9H11N3O7PR, charge -2, mass 306.0; SMILES *c1cn([C@H]2C[C@H](O)[C@@H](COP(=O)([O-])[O-])O2)c(=O)nc1N; KEGG C02654
Cobra toxin (cpd12151): synonyms Cobra venom factor; KEGG C02664
Collagen alpha1(I) (cpd12152): KEGG C02665
Cysteine thioether (cpd12154): formula C4H5NO3RS, charge -1, mass 148.0
Ferricytochrome c3 (cpd12157): KEGG C02682; reaction: 2 H2 + Ferricytochrome c3 <=> 4 H+ + Ferrocytochrome c3 (rxn06557)
alpha-D-Glucosylglycogenin (cpd12161): formula C16H20N2O8R2, charge 0, mass 370.0; SMILES *NC(=O)[C@H](Cc1ccc(O[C@H]2O[C@H](CO)[C@@H](O)[C@H](O)[C@H]2O)cc1)NC(*)=O; KEGG C02687; reaction: UDP-glucose + Glycogenin <=> UDP + H+ + alpha-D-Glucosylglycogenin (rxn06453)
Glycosphingolipid (cpd12162): KEGG C02690
Myelin proteolipid (cpd12165): formula C4H6N2O3R2, charge 0, mass 132.0; SMILES *NC(=O)[C@H](CO)NC(*)=O; KEGG C02706; reaction: Palmitoyl-CoA + Myelin proteolipid <=> CoA + O-Palmitoyl-[myelin proteolipid] (rxn06559)
Myosin heavy chain (cpd12166): formula C5H8N2O3R2, charge 0, mass 146.0; SMILES *NC(=O)[C@@H](NC(*)=O)[C@@H](C)O; KEGG C02707; reaction: ATP + Myosin heavy chain <=> ADP + H+ + Myosin heavy-chain phosphate (rxn06560)
O-Phosphoprotamine (cpd12167): KEGG C02729; reaction: ATP + Protamine <=> ADP + O-Phosphoprotamine (rxn06428)